Enzyme: FMN-dependent NADH-azoreductase
EC 1.7.1.17
Class: Oxidoreductases > Acting on other nitrogenous compounds as donors > With NAD+ or NADP+ as acceptor
Systematic name: N,N-dimethyl-1,4-phenylenediamine, anthranilate:NAD+ oxidoreductase
Also called: azoR (gene name); NADH-azoreductase

[Reaction]
* anthranilate + N,N-dimethyl-1,4-phenylenediamine + 2 NAD+ = 2-(4-dimethylaminophenyl)diazenylbenzoate + 2 NADH + 2 H+

[Reactions in KEGG]
* Anthranilate + N,N-Dimethyl-1,4-phenylenediamine + 2 NAD+ <=> Methyl red + 2 NADH + 2 H+ (R12035)

[Substrates]
* anthranilate; N,N-dimethyl-1,4-phenylenediamine; NAD+

[Products]
* 2-(4-dimethylaminophenyl)diazenylbenzoate; NADH; H+

[Comment]
* Requires FMN. The enzyme catalyses the reductive cleavage of an azo bond in aromatic azo compounds to form the corresponding amines. Does not accept NADPH. cf. EC 1.7.1.6, azobenzene reductase.

[Orthologs]
* FMN-dependent NADH-azoreductase (acpD, azoR, K01118): E. coli azoR

[History]
* EC 1.7.1.17 created 2018

[References]
* Nakanishi M et al. Putative ACP phosphodiesterase gene (acpD) encodes an azoreductase. J Biol Chem 276:46394-9 (2001) PMID:11583992
* Ito K et al. Crystallization and preliminary X-ray analysis of AzoR (azoreductase) from Escherichia coli. Acta Crystallogr Sect F Struct Biol Cryst Commun 61:399-402 (2005) PMID:16511052
* Ito K et al. Expansion of substrate specificity and catalytic mechanism of azoreductase by X-ray crystallography and site-directed mutagenesis. J Biol Chem 283:13889-96 (2008) PMID:18337254
* Mercier C et al. Characteristics of major Escherichia coli reductases involved in aerobic nitro and azo reduction. J Appl Microbiol 115:1012-22 (2013) PMID:23795903
